A compound

Properties
* Formula: C13H14O4
* Exact mass: 234.0892
* Mol weight: 234.25

Classification
* Phytochemical compounds > Phenylpropanoids > Monolignols > Others

Name of this compound: 1'-Acetoxychavicol acetate
KEGG compound C10426

Cross-references
* CAS: 52946-22-2
* PubChem: 12611
* KNApSAcK: C00002711 C00031531
* NIKKAJI: J553.238H
